MNXR123961: reaction in the MetaNetX namespace

Reaction: 2-nitroimidazole (MNXM43203) [side 1] = 2-nitroimidazole (MNXM43203) [side 2]
Mass and charge balanced. Transport between compartments.
Compounds:
- 2-nitroimidazole (MNXM43203; chebi:67135), C3H3N3O2, charge 0, SMILES O=[N+]([O-])C1=NC=CN1

The same reaction in each source database:
- MetaCyc TRANS-RXN-273: 2-nitroimidazole [inside] => 2-nitroimidazole [outside]
- ModelSEED rxn41245: Azomycin [inside] = Azomycin [outside]
